RS194B
organism not stated, Comparative Toxicogenomics Database, MeSH C572498

Interactions in context:
- RS194B inhibits the reaction [cyclohexyl methylphosphonofluoridate results in decreased activity of ACHE protein modified form] (PMID 22960624)
- RS194B inhibits the reaction [Sarin results in decreased activity of ACHE protein modified form] (PMID 22960624)
- RS194B inhibits the reaction [VX-agent results in decreased activity of ACHE protein modified form] (PMID 22960624)
